# Denatonium benzoate (NF)
KEGG drug D02294
Also called: Bitrex (TN)

[Properties]
- Formula: C21H29N2O. C7H5O2. H2O
- Exact mass: 464.2675
- Mol weight: 464.5964

[Efficacy]
- Pharmaceutic aid (alcohol denaturant)

[Comment]
- Bittering agent

[Cross-references]
- CAS: 86398-53-0
- PubChem: 7849353
- LigandBox: D02294
